Reaction: H2O + 2,3-Bisphosphoglycerate <-> Unknown + Phosphate (SABIO-RK)

Lactococcus lactis subsp. lactis: sugar-phosphatase (EC 3.1.3.23). Source: Purification and characterization of a small membrane-associated sugar phosphate phosphatase that is allosterically activated by HPr(Ser(P)) of the phosphotransferase system in Lactococcus lactis (PMID 7622485).
  - 2,3-Bisphosphoglycerate + H2O => Phosphate + Unknown
  - 2,3-Bisphosphoglycerate + H2O => Phosphate + Unknown; activated by HPr S46A
  - H2O + 2,3-Bisphosphoglycerate => Unknown + Phosphate; activated by HPr S46D